Relations of Homo sapiens DTYMK in PhosphoSitePlus, through Pathway Commons

DTYMK has its phosphorylation controlled by ATM [PMID 30199284].